# F2R receptors
Organism: Homo sapiens
Source: HGNC, mainclass

Members (4):
F2R, F2RL1, F2RL2, F2RL3